Automatic matches of the figure's words to Homo sapiens gene names (unchecked): TLR1, TLR3, TLR4, TLR5, TLR6, TLR8, TLR9, TLR2, TLR7, TLR10, ACE2, MYD88, NFKB1, NFKB2, REL, RELA, RELB

Caption: Molecular mechanism of actions and proposed advantages of statins in COVID-19. Severe acute respiratory syndrome coronavirus 2 (SARS-CoV-2), the causal agent of coronavirus disease 2019 (COVID-19), enters the cell through angiotensin-converting enzyme 2 (ACE2). Once in the cell, SARS-CoV-2 causes ACE2 down-regulation, thus reducing its protective effects on various tissues. Coronaviruses are known to induce a proinflammatory host response via the activation of the Toll-like receptor (TLR)–MYD88–NF-κB pathway. Statins are available worldwide, and are low-cost, safe drugs with lipid-lowering and immunomodulatory effects. In experimental models, statins inhibit the MYD88–NF-κB proinflammatory pathway and promote ACE2 up-regulation. Through these mechanisms, statins may prove beneficial in COVID-19 patients. Statins may also counteract hyperlipidaemia caused by some antiviral and immunosuppressive treatments currently used for COVID-19.
Paper: Statin therapy in COVID-19 infection. Vincenzo Castiglione, et al. Eur Heart J Cardiovasc Pharmacother. 2020 Apr 29 :pvaa042. PMC7197622, F1
Pathway figure: Molecular mechanism of actions and proposed advantages of statins in COVID-19
